Vmn1r28 (MGI:MGI:2159461)
GO-CAM causal activity model. Organism: Mus musculus.

Annotated activities:
- Vmn1r28 acts causally upstream of or within response to pheromone [sequence similarity: PMID 11802169]
- Vmn1r28 has pheromone binding [sequence similarity: PMID 11802169]
- Vmn1r28 has pheromone receptor activity [sequence similarity: PMID 11802169]
Other statements:
- Vmn1r28 (located in plasma membrane) [sequence similarity: PMID 11802169]